Acsl3: innate immunity interactions
Curated in InnateDB. Organism: Mus musculus.

Foxa1 physically associates with Acsl3 promoter (physical association; Acsl3 DNA). chromatin immunoprecipitation assay, hepatoma cell line, PMID 14521963